Relaxin receptor 2 (gene RXFP2, UniProt Q8WXD0, HMDBP08172, locus 13q13.1); also called G-protein coupled receptor 106, G-protein coupled receptor affecting testicular descent, Leucine-rich repeat-containing G-protein coupled receptor 8, Relaxin family peptide receptor 2

Organism: Homo sapiens
Location: Cell membrane; Multi-pass membrane protein
General function: Involved in G-protein coupled receptor protein signaling pathway
Specific function: Receptor for relaxin. The activity of this receptor is mediated by G proteins leading to stimulation of adenylate cyclase and an increase of cAMP. May also be a receptor for Leydig insulin-like peptide (INSL3)
Domains: 7tm_1 (PF00001), Ldl_recept_a (PF00057), LRR_1 (PF00560)

Associated metabolites
Cyclic AMP

Gene Ontology
Component: cell part; integral to membrane; membrane; intrinsic to membrane; membrane part
Function: binding; g-protein coupled receptor activity; protein binding; receptor activity; molecular transducer activity; transmembrane receptor activity; signal transducer activity
Process: biological regulation; regulation of biological process; regulation of cellular process; g-protein coupled receptor protein signaling pathway; cell surface receptor linked signaling pathway; signaling pathway; signaling; signal transduction

References
PMID 15057823, PMID 11809971, PMID 12217959